# PdxR3 regulon

Organism: Mycobacterium vanbaalenii PYR-1
Source: RegPrecise 3
Regulator type: Transcription factor
Size: 1 genes in 1 operons
Method: comparative genomics reconstruction; positions are relative to the first gene's start codon

Regulated operons:
- COG2364. Site: GAGGCCAGTAT-(4)-GAACTGGATAT-(7)-CAAGCCAGATG at -214 (score 15.3). Genes: COG2364 (Mvan_2085): putative integral membrane protein.

Biological process: Pyridoxine/pyridoxal homeostasis
Regulator family: GntR/MocR
Regulator locus tag: Mvan_2084
Regulog: PdxR3 - Mycobacteriaceae
